Tretinoin (part 10 of 15)
Homo sapiens, Comparative Toxicogenomics Database, MeSH D014212

- RARG protein results in increased susceptibility to Tretinoin (PMID 16236281)
- Tretinoin binds to and results in increased activity of RARG protein (PMID 15615532, 16788091)
- Tretinoin results in increased activity of [RARG protein binds to RXRA protein] (PMID 30639747)
- Tretinoin results in increased expression of and results in increased activity of RARG protein (PMID 16158052)
- triphenyl phosphate inhibits the reaction [Tretinoin results in increased expression of RARG mRNA] (PMID 25725299)
- Ro 41-5253 inhibits the reaction [Tretinoin promotes the reaction [Tetradecanoylphorbol Acetate results in increased phosphorylation of RB1 protein]] (PMID 12421932)
- Thiophenes analog promotes the reaction [Tretinoin results in decreased phosphorylation of RB1 protein] (PMID 16140954)
- [Tretinoin co-treated with TGFB1 protein] results in decreased phosphorylation of RB1 protein (PMID 16242776)
- Tretinoin promotes the reaction [CPG-oligonucleotide results in increased phosphorylation of RB1 protein] (PMID 17209053)
- Tretinoin promotes the reaction [Tetradecanoylphorbol Acetate results in increased phosphorylation of RB1 protein] (PMID 12421932)
- Tretinoin results in increased expression of and results in decreased phosphorylation of RB1 protein (PMID 15194426)
- RBL2 protein affects the susceptibility to Tretinoin (PMID 16206244)
- [Tretinoin co-treated with Arsenic Trioxide] results in increased expression of RBM38 mRNA (PMID 15894607)
- Decitabine promotes the reaction [Tretinoin results in increased expression of RBP1 mRNA] (PMID 17079450)
- [Tretinoin co-treated with Ascorbic Acid] results in increased expression of RCAN1 mRNA (PMID 16443354)
- [sodium arsenite co-treated with Tretinoin] results in decreased expression of RCC1L protein (PMID 39571964)
- [sodium arsenite co-treated with Tretinoin] results in decreased expression of RCOR1 protein (PMID 39571964)
- Arsenic Trioxide promotes the reaction [Tretinoin results in decreased expression of RELA protein] (PMID 30093655)
- [Tretinoin co-treated with Paclitaxel] results in decreased expression of RELA protein (PMID 17701358, 18098270)
- Tretinoin promotes the reaction [Arsenic Trioxide results in decreased expression of RELA protein] (PMID 30093655)
- [Tretinoin co-treated with Arsenic Trioxide] results in increased expression of REPIN1 mRNA (PMID 15894607)
- [sodium arsenite co-treated with Tretinoin] results in increased expression of REPS1 protein (PMID 39571964)
- ZMYND8 protein affects the reaction [Tretinoin results in decreased expression of REST mRNA] (PMID 26655721)
- RET protein results in increased susceptibility to Tretinoin (PMID 16849523)
- Tretinoin results in increased expression of and results in increased phosphorylation of and results in increased activity of RET protein (PMID 16849523)
- [Tretinoin co-treated with Arsenic Trioxide] results in increased expression of and results in increased secretion of RETN protein (PMID 32929351)
- Tretinoin results in increased expression of and results in increased secretion of RETN protein (PMID 32929351)
- TRIB3 protein promotes the reaction [Tretinoin results in increased expression of and results in increased secretion of RETN protein] (PMID 32929351)
- [sodium arsenite co-treated with Tretinoin] results in increased expression of RHOC protein (PMID 39571964)
- [sodium arsenite co-treated with Tretinoin] results in decreased expression of RHOG protein (PMID 39571964)
- [sodium arsenite co-treated with Tretinoin] results in decreased expression of RHOT2 protein (PMID 39571964)
- Thiophenes analog promotes the reaction [Tretinoin results in increased expression of RIGI mRNA] (PMID 16140955)
- [Tretinoin co-treated with Arsenic Trioxide] results in decreased expression of RNASE2 mRNA (PMID 15894607)
- [sodium arsenite co-treated with Tretinoin] results in decreased expression of RNF20 protein (PMID 39571964)
- [sodium arsenite co-treated with Tretinoin] results in decreased expression of RNH1 protein (PMID 39571964)
- [sodium arsenite co-treated with Tretinoin] results in decreased expression of RPL18 protein (PMID 39571964)
- [sodium arsenite co-treated with Tretinoin] results in increased expression of RPL19 protein (PMID 39571964)
- [sodium arsenite co-treated with Tretinoin] results in increased expression of RPL23 protein (PMID 39571964)
- [sodium arsenite co-treated with Tretinoin] results in decreased expression of RPL3 protein (PMID 39571964)
- [sodium arsenite co-treated with Tretinoin] results in increased expression of RPN2 protein (PMID 39571964)
- [sodium arsenite co-treated with Tretinoin] results in increased expression of RPRD2 protein (PMID 39571964)
- [sodium arsenite co-treated with Tretinoin] results in decreased expression of RPUSD2 protein (PMID 39571964)
- anacardic acid inhibits the reaction [Tretinoin results in increased expression of RUNX2 mRNA] (PMID 24819975)
- ginkgolic acid inhibits the reaction [Tretinoin results in increased expression of RUNX2 mRNA] (PMID 24819975)
- Thiophenes analog promotes the reaction [Tretinoin results in decreased expression of RUVBL2 mRNA] (PMID 16140955)
- [Cholecalciferol co-treated with Tretinoin] promotes the reaction [[VDR protein binds to RXRA protein] which binds to SLCO1A2 promoter] (PMID 22474172)
- RXRA protein promotes the reaction [Tretinoin results in increased expression of SOX3 mRNA] (PMID 17005281)
- RXRA protein promotes the reaction [Tretinoin results in increased expression of SOX3 protein] (PMID 17005281)
- Tretinoin analog binds to and results in increased activity of RXRA protein (PMID 16946489)
- Tretinoin binds to and results in increased activity of RXRA protein (PMID 16946489)
- [Tretinoin co-treated with alpha-Tocopherol co-treated with Okadaic Acid] results in decreased phosphorylation of RXRA protein (PMID 15225641)
- [Tretinoin co-treated with alpha-Tocopherol] results in decreased phosphorylation of RXRA protein (PMID 15225641)
- [Tretinoin co-treated with bisindolylmaleimide I] results in decreased phosphorylation of RXRA protein (PMID 15225641)
- [Tretinoin co-treated with calphostin C] results in decreased phosphorylation of RXRA protein (PMID 15225641)
- Tretinoin promotes the reaction [salvin results in increased expression of RXRA protein] (PMID 11504768)
- Tretinoin results in increased expression of and results in increased activity of RXRA protein (PMID 16158052)
- Tretinoin results in increased expression of and results in increased activity of RXRB protein (PMID 16158052)
- Tretinoin results in increased expression of and results in increased activity of RXRG protein (PMID 16158052)
- [Tretinoin co-treated with Arsenic Trioxide] results in increased expression of RYR3 protein (PMID 15894607)
- [sodium arsenite co-treated with Tretinoin] results in increased expression of S100A11 protein (PMID 39571964)
- [Tretinoin co-treated with Arsenic Trioxide] results in increased expression of S100A8 mRNA (PMID 15894607)
- anatoxin a inhibits the reaction [Tretinoin results in decreased expression of S100B protein] (PMID 38070836)
- Tretinoin results in increased expression of and results in increased secretion of S100B protein (PMID 24451020)
- [Arsenic Trioxide co-treated with Tretinoin] results in decreased expression of SACS mRNA (PMID 38179723)
- [sodium arsenite co-treated with Tretinoin] results in increased expression of SAR1A protein (PMID 39571964)
- [Tretinoin co-treated with Tamoxifen] affects the expression of SARNP protein (PMID 17098229)
- [Tretinoin co-treated with Arsenic Trioxide] results in increased expression of SAT1 mRNA (PMID 15894607)
- [Tretinoin co-treated with Phenylbutyrates co-treated with 1-hydroxy-2-oxo-3,3-bis(2-aminoethyl)-1-triazene] results in increased expression of SCN2A mRNA (PMID 23284745)
- [Tretinoin co-treated with Phenylbutyrates co-treated with 1-hydroxy-2-oxo-3,3-bis(2-aminoethyl)-1-triazene] results in increased expression of SCN2A protein (PMID 23284745)
- Tretinoin promotes the reaction [ZMYND8 protein binds to SCN2A gene] (PMID 26655721)
- Tretinoin promotes the reaction [ZMYND8 protein binds to SCN2A promoter] (PMID 26655721)
- ZMYND8 protein affects the reaction [Tretinoin results in increased expression of SCN2A mRNA] (PMID 26655721)
- [Tretinoin co-treated with Phenylbutyrates co-treated with 1-hydroxy-2-oxo-3,3-bis(2-aminoethyl)-1-triazene] results in increased expression of SCN5A mRNA (PMID 23284745)
- [Tretinoin co-treated with Phenylbutyrates co-treated with 1-hydroxy-2-oxo-3,3-bis(2-aminoethyl)-1-triazene] results in increased expression of SCN5A protein (PMID 23284745)
- [sodium arsenite co-treated with Tretinoin] results in increased expression of SDR39U1 protein (PMID 39571964)
- [Tretinoin co-treated with Arsenic Trioxide] results in increased expression of SELPLG mRNA (PMID 15894607)
- [Tretinoin co-treated with Arsenic Trioxide] results in increased expression of SERPINB1 mRNA (PMID 15894607)
- alpha-naphthoflavone inhibits the reaction [Tretinoin promotes the reaction [Tetrachlorodibenzodioxin results in increased expression of SERPINB2 mRNA]] (PMID 15075337)
- Tretinoin promotes the reaction [Tetrachlorodibenzodioxin results in increased expression of SERPINB2 mRNA] (PMID 15075337)
- [sodium arsenite co-treated with Tretinoin] results in increased expression of SERPINH1 protein (PMID 39571964)
- SET protein affects the reaction [Tretinoin results in increased expression of SPI1 protein] (PMID 34058077)
- Tretinoin affects the reaction [SET protein affects the expression of SPI1 protein] (PMID 34058077)
- [Tretinoin co-treated with U 0126] results in increased cleavage of SET protein (PMID 34058077)
- [Tretinoin co-treated with Tamoxifen] results in increased expression of SFPQ protein (PMID 17098229)
- [Tretinoin co-treated with Arsenic Trioxide] results in increased expression of SH3BGRL3 mRNA (PMID 15894607)
- [Tretinoin co-treated with Arsenic Trioxide] results in decreased expression of SH3GL1 mRNA (PMID 15894607)
- [Tretinoin co-treated with Arsenic Trioxide] results in increased expression of SIRPA mRNA (PMID 15894607)
- SKP2 protein results in decreased susceptibility to Tretinoin (PMID 11595732)
- Tretinoin results in increased ubiquitination of and results in increased degradation of SKP2 protein (PMID 11595732)
- Cycloheximide inhibits the reaction [Tretinoin results in increased expression of SLA mRNA] (PMID 9020066)
- [Tretinoin co-treated with Arsenic Trioxide] results in increased expression of SLA mRNA (PMID 15894607)
- [sodium arsenite co-treated with Tretinoin] results in decreased expression of SLAIN2 protein (PMID 39571964)
- [Tretinoin co-treated with Arsenic Trioxide] results in increased expression of SLC16A3 mRNA (PMID 15894607)
- [Tretinoin co-treated with Arsenic Trioxide] results in decreased expression of SLC20A1 mRNA (PMID 15894607)
- Tretinoin inhibits the reaction [SLC22A2 protein results in increased uptake of 4-(4-dimethylaminostyryl)-1-methylpyridinium] (PMID 21599003)
- SLC25A4 protein results in increased susceptibility to Tretinoin (PMID 16556444)
- [sodium arsenite co-treated with Tretinoin] results in increased expression of SLC25A5 protein (PMID 39571964)
- SLC25A6 protein results in increased susceptibility to Tretinoin (PMID 16556444)
- [sodium arsenite co-treated with Tretinoin] results in increased expression of SLC25A6 protein (PMID 39571964)
- [Tretinoin co-treated with Arsenic Trioxide] results in increased expression of SLC29A1 mRNA (PMID 15894607)
- [Arsenic Trioxide co-treated with Tretinoin] results in increased expression of SLC2A5 mRNA (PMID 38179723)
- [Tretinoin co-treated with Arsenic Trioxide] results in increased expression of SLC44A1 mRNA (PMID 15894607)
- 1-Methyl-3-isobutylxanthine promotes the reaction [[Tretinoin co-treated with Hydrocortisone] affects the localization of SLC5A5 protein] (PMID 16439463)
- 1-Methyl-3-isobutylxanthine promotes the reaction [[Tretinoin co-treated with Hydrocortisone] results in increased expression of SLC5A5 protein] (PMID 16439463)
- 2-(4-morpholinyl)-8-phenyl-4H-1-benzopyran-4-one inhibits the reaction [Carbamazepine promotes the reaction [Tretinoin results in increased expression of SLC5A5 protein]] (PMID 20300827)
- Carbamazepine promotes the reaction [Tretinoin results in increased expression of SLC5A5 mRNA] (PMID 20300827)
- Carbamazepine promotes the reaction [Tretinoin results in increased expression of SLC5A5 protein] (PMID 20300827)
- Colforsin inhibits the reaction [[Tretinoin co-treated with Hydrocortisone] results in increased activity of SLC5A5 protein] (PMID 16439463)
- [Decitabine co-treated with Tretinoin] results in increased expression of SLC5A5 mRNA (PMID 19524134)
- [Dexamethasone co-treated with Tretinoin] results in increased expression of SLC5A5 mRNA (PMID 16954431)
- Dexamethasone promotes the reaction [Tretinoin results in increased expression of and results in increased activity of SLC5A5 protein] (PMID 16234306)
- Dexamethasone promotes the reaction [Tretinoin results in increased expression of SLC5A5 mRNA] (PMID 16234306)
- Hydrocortisone promotes the reaction [Tretinoin affects the localization of SLC5A5 protein] (PMID 16439463)
- Hydrocortisone promotes the reaction [Tretinoin results in increased expression of SLC5A5 protein] (PMID 16439463)
- Tretinoin inhibits the reaction [TSHB protein results in increased expression of SLC5A5 protein] (PMID 16439463)
- Tretinoin results in increased expression of and results in increased activity of SLC5A5 protein (PMID 16234306)
- [Troglitazone co-treated with Tretinoin] results in increased expression of SLC5A5 mRNA (PMID 16954431)
- Wortmannin inhibits the reaction [Carbamazepine promotes the reaction [Tretinoin results in increased expression of SLC5A5 protein]] (PMID 20300827)
- [Tretinoin co-treated with Tetradecanoylphorbol Acetate] results in increased expression of SLC6A3 protein (PMID 24101030)
- Tamoxifen promotes the reaction [Tretinoin results in increased phosphorylation of SMAD2 protein] (PMID 17098229)
- Tretinoin inhibits the reaction [TGFB1 results in increased phosphorylation of and results in increased localization of SMAD2 protein] (PMID 21274875)
- SMAD3 protein inhibits the reaction [Tretinoin results in decreased expression of TNC] (PMID 24374174)
- Tamoxifen promotes the reaction [Tretinoin results in increased phosphorylation of SMAD3 protein] (PMID 17098229)
- Tretinoin inhibits the reaction [TGFB1 results in increased expression of SMAD4 protein] (PMID 21274875)
- [sodium arsenite co-treated with Tretinoin] results in decreased expression of SMC3 protein (PMID 39571964)
- Arsenic Trioxide promotes the reaction [Tretinoin results in decreased expression of SNAI2 mRNA] (PMID 30093655)
- Tretinoin promotes the reaction [Arsenic Trioxide results in decreased expression of SNAI2 mRNA] (PMID 30093655)
- Tretinoin promotes the reaction [ZMYND8 protein binds to SNAP25 gene] (PMID 26655721)
- Tretinoin promotes the reaction [ZMYND8 protein binds to SNAP25 promoter] (PMID 26655721)
- ZMYND8 protein affects the reaction [Tretinoin results in increased expression of SNAP25 mRNA] (PMID 26655721)
- [Arsenic Trioxide co-treated with Tretinoin] results in decreased expression of SNORD27 mRNA (PMID 38179723)
- [Arsenic Trioxide co-treated with Tretinoin] results in decreased expression of SNORD36A mRNA (PMID 38179723)
- [sodium arsenite co-treated with Tretinoin] results in decreased expression of SNRNP40 protein (PMID 39571964)
- [sodium arsenite co-treated with Tretinoin] results in decreased expression of SNRPB protein (PMID 39571964)
- [sodium arsenite co-treated with Tretinoin] results in increased expression of SNRPG protein (PMID 39571964)
- [sodium arsenite co-treated with Tretinoin] results in increased expression of SNU13 protein (PMID 39571964)
- [Tretinoin co-treated with Ascorbic Acid] results in increased expression of SOD1 mRNA (PMID 16443354)
- Tretinoin results in increased expression of and results in increased activity of SOD2 protein (PMID 18280257)
- [4-(5-benzo(1,3)dioxol-5-yl-4-pyridin-2-yl-1H-imidazol-2-yl)benzamide co-treated with Tretinoin] inhibits the reaction [Chir 99021 results in increased expression of SOX17 mRNA] (PMID 31711903)
- [4-(5-benzo(1,3)dioxol-5-yl-4-pyridin-2-yl-1H-imidazol-2-yl)benzamide co-treated with Tretinoin] inhibits the reaction [Chir 99021 results in decreased expression of SOX2 mRNA] (PMID 31711903)
- anatoxin a promotes the reaction [Tretinoin results in decreased expression of SOX2 mRNA] (PMID 38070836)
- [Arsenic Trioxide co-treated with Tretinoin] results in decreased expression of SOX2 protein (PMID 30093655)
- Arsenic Trioxide promotes the reaction [Tretinoin results in increased expression of SP1 protein] (PMID 26892147)
- [Tretinoin co-treated with Arsenic Trioxide] results in increased expression of SP110 mRNA (PMID 15894607)
- anacardic acid inhibits the reaction [Tretinoin results in increased expression of SP7 mRNA] (PMID 24819975)
- ginkgolic acid inhibits the reaction [Tretinoin results in increased expression of SP7 mRNA] (PMID 24819975)
- [sodium arsenite co-treated with Tretinoin] results in decreased expression of SPC25 protein (PMID 39571964)
- [Tretinoin co-treated with Arsenic Trioxide] results in decreased expression of SPDYE1 mRNA (PMID 15894607)
- 2-bromopalmitate promotes the reaction [Tretinoin results in increased expression of SPI1 mRNA] (PMID 30076181)
- 3-phenoxybenzoic acid inhibits the reaction [Tretinoin results in increased expression of SPI1 mRNA] (PMID 29945211)
- Acetylcysteine inhibits the reaction [3-phenoxybenzoic acid inhibits the reaction [Tretinoin results in increased expression of SPI1 mRNA]] (PMID 29945211)
- Acetylcysteine inhibits the reaction [cypermethrin inhibits the reaction [Tretinoin results in increased expression of SPI1 mRNA]] (PMID 29945211)
- cypermethrin inhibits the reaction [Tretinoin results in increased expression of SPI1 mRNA] (PMID 29945211)
- anacardic acid inhibits the reaction [Tretinoin results in increased expression of SPP1 mRNA] (PMID 24819975)
- ginkgolic acid inhibits the reaction [Tretinoin results in increased expression of SPP1 mRNA] (PMID 24819975)
- [Tretinoin co-treated with Arsenic Trioxide] results in increased expression of SPP1 mRNA (PMID 15894607)
- [sodium arsenite co-treated with Tretinoin] results in decreased expression of SPTAN1 protein (PMID 39571964)
- [sodium arsenite co-treated with Tretinoin] results in increased expression of SQSTM1 protein (PMID 39571964)
- [Tretinoin co-treated with Arsenic Trioxide] results in increased expression of SQSTM1 mRNA (PMID 15894607)
- [sodium arsenite co-treated with Tretinoin] results in decreased expression of SRM protein (PMID 39571964)
- [sodium arsenite co-treated with Tretinoin] results in increased expression of SRPK2 protein (PMID 39571964)
- [sodium arsenite co-treated with Tretinoin] results in increased expression of SRSF5 protein (PMID 39571964)
- pyrazolanthrone inhibits the reaction [Tretinoin results in increased expression of ST8SIA3 mRNA] (PMID 17069899)
- benzyloxycarbonylleucyl-leucyl-leucine aldehyde promotes the reaction [Tretinoin results in increased expression of and results in increased phosphorylation of STAT1 protein] (PMID 20945414)
- benzyloxycarbonylleucyl-leucyl-leucine aldehyde promotes the reaction [Tretinoin results in increased expression of STAT1 mRNA] (PMID 20945414)
- Ro 41-5253 inhibits the reaction [Tretinoin results in increased phosphorylation of and results in increased activity of STAT1 protein] (PMID 16085646)
- STAT1 protein affects the reaction [Tretinoin results in increased expression of STAT2 protein] (PMID 16918696)
- Thiophenes analog promotes the reaction [Tretinoin results in increased expression of STAT1 mRNA] (PMID 16140955)
- Tretinoin results in increased expression of and results in increased phosphorylation of STAT1 protein (PMID 20945414)
- Tretinoin results in increased phosphorylation of and results in increased activity of STAT1 protein (PMID 16085646)
- [Tretinoin co-treated with U 0126] results in decreased expression of STAT3 protein (PMID 34058077)
- Thiophenes analog promotes the reaction [Tretinoin results in increased expression of STK10 mRNA] (PMID 16140955)
- [Tretinoin co-treated with Arsenic Trioxide] results in decreased expression of STK17B mRNA (PMID 15894607)
- [Tretinoin co-treated with Arsenic Trioxide] results in increased expression of STK24 mRNA (PMID 15894607)
- [sodium arsenite co-treated with Tretinoin] results in increased expression of STMN2 protein (PMID 39571964)
- 1-Butanol inhibits the reaction [Tretinoin results in increased activity of STS protein] (PMID 16178010)
- 1L-6-hydroxymethyl-chiro-inositol 2(R)-2-O-methyl-3-O-octadecylcarbonate inhibits the reaction [Tretinoin results in increased activity of STS protein] (PMID 16178010)
- 2-(2-amino-3-methoxyphenyl)-4H-1-benzopyran-4-one inhibits the reaction [Tretinoin results in increased activity of STS protein] (PMID 16178010)
- 2,3-Diphosphoglycerate inhibits the reaction [Tretinoin results in increased activity of STS protein] (PMID 16178010)
- 2-(4-morpholinyl)-8-phenyl-4H-1-benzopyran-4-one inhibits the reaction [Tretinoin results in increased activity of STS protein] (PMID 16178010)
- 3,3',4,5'-tetrahydroxystilbene inhibits the reaction [Tretinoin results in increased activity of STS protein] (PMID 16178010)
- 4-((4-(4-ethylphenyl)-2,2-dimethyl-(2H)-thiochromen-6-yl)ethynyl)benzoic acid inhibits the reaction [Tretinoin results in increased activity of STS protein] (PMID 16178010)
- 5-iodo-3-((3,5-dibromo-4-hydroxyphenyl)methylene)-2-indolinone inhibits the reaction [Tretinoin results in increased activity of STS protein] (PMID 16178010)
- 7-hydroxystaurosporine inhibits the reaction [Tretinoin results in increased activity of STS protein] (PMID 16178010)
- AG 1879 inhibits the reaction [Tretinoin results in increased activity of STS protein] (PMID 16178010)
- benzyloxycarbonylleucyl-leucyl-leucine aldehyde inhibits the reaction [Tretinoin results in increased activity of STS protein] (PMID 16178010)
- bisindolylmaleimide I inhibits the reaction [Tretinoin results in increased activity of STS protein] (PMID 16178010)
- Celecoxib inhibits the reaction [Tretinoin results in increased activity of STS protein] (PMID 16178010)
- Chlorpromazine inhibits the reaction [Tretinoin results in increased activity of STS protein] (PMID 16178010)
- deguelin inhibits the reaction [Tretinoin results in increased activity of STS protein] (PMID 16178010)
- Go 6976 inhibits the reaction [Tretinoin results in increased activity of STS protein] (PMID 16178010)
- N-acetylsphingosine inhibits the reaction [Tretinoin results in increased activity of STS protein] (PMID 16178010)
- parthenolide inhibits the reaction [Tretinoin results in increased activity of STS protein] (PMID 16178010)
- Phosphatidic Acids promotes the reaction [Tretinoin results in increased activity of STS protein] (PMID 16178010)
- Propranolol inhibits the reaction [Tretinoin results in increased activity of STS protein] (PMID 16178010)
- rottlerin inhibits the reaction [Tretinoin results in increased activity of STS protein] (PMID 16178010)
- Sirolimus inhibits the reaction [Tretinoin results in increased activity of STS protein] (PMID 16178010)
- SN50 peptide inhibits the reaction [Tretinoin results in increased activity of STS protein] (PMID 16178010)
- Tosylphenylalanyl Chloromethyl Ketone inhibits the reaction [Tretinoin results in increased activity of STS protein] (PMID 16178010)
- [Tretinoin co-treated with bistratene A] results in increased activity of STS protein (PMID 16178010)
- U 0126 inhibits the reaction [Tretinoin results in increased activity of STS protein] (PMID 16178010)
- Wortmannin inhibits the reaction [Tretinoin results in increased activity of STS protein] (PMID 16178010)
- [sodium arsenite co-treated with Tretinoin] results in increased expression of STX6 protein (PMID 39571964)
- Arsenic Trioxide promotes the reaction [Tretinoin results in increased expression of SUMO1 mRNA] (PMID 10673743)
- [sodium arsenite co-treated with Tretinoin] results in increased expression of SUPT6H protein (PMID 39571964)
- [sodium arsenite co-treated with Tretinoin] results in increased expression of SYPL1 protein (PMID 39571964)
- [sodium arsenite co-treated with Tretinoin] results in decreased expression of SYT4 protein (PMID 39571964)
- [Tretinoin co-treated with Arsenic Trioxide] results in increased expression of SYTL1 mRNA (PMID 15894607)
- [sodium arsenite co-treated with Tretinoin] results in increased expression of TAGLN protein (PMID 39571964)
- Tretinoin inhibits the reaction [4-(5-benzo(1,3)dioxol-5-yl-4-pyridin-2-yl-1H-imidazol-2-yl)benzamide promotes the reaction [Chir 99021 results in increased expression of TBX6 mRNA]] (PMID 31711903)
- [sodium arsenite co-treated with Tretinoin] results in decreased expression of TCEAL3 protein (PMID 39571964)
- [Chir 99021 co-treated with 4-(5-benzo(1,3)dioxol-5-yl-4-pyridin-2-yl-1H-imidazol-2-yl)benzamide co-treated with Tretinoin] results in increased expression of TCF15 mRNA (PMID 31711903)
- 2,4,5,2',4',5'-hexachlorobiphenyl affects the reaction [[Tretinoin co-treated with Dimethyl Sulfoxide] results in increased expression of TERC mRNA] (PMID 26330309)
- 3,4,5,3',4'-pentachlorobiphenyl affects the reaction [[Tretinoin co-treated with Dimethyl Sulfoxide] results in increased expression of TERC mRNA] (PMID 26330309)
- [Tretinoin co-treated with Dimethyl Sulfoxide] results in increased expression of TERC mRNA (PMID 26330309)
- 2,4,5,2',4',5'-hexachlorobiphenyl affects the reaction [[Tretinoin co-treated with Dimethyl Sulfoxide] results in increased expression of TERF1 mRNA] (PMID 26330309)
- 3,4,5,3',4'-pentachlorobiphenyl affects the reaction [[Tretinoin co-treated with Dimethyl Sulfoxide] results in increased expression of TERF1 mRNA] (PMID 26330309)
- [Tretinoin co-treated with Dimethyl Sulfoxide] results in increased expression of TERF1 mRNA (PMID 26330309)
- [2,4,5,2',4',5'-hexachlorobiphenyl co-treated with Dimethyl Sulfoxide co-treated with Tretinoin] results in decreased expression of TERF2 mRNA (PMID 26330309)
- [Tretinoin co-treated with Dimethyl Sulfoxide] results in increased expression of TERF2 mRNA (PMID 26330309)
- 2,4,5,2',4',5'-hexachlorobiphenyl promotes the reaction [[Tretinoin co-treated with Dimethyl Sulfoxide] results in decreased activity of TERT protein] (PMID 26330309)
- 3,4,5,3',4'-pentachlorobiphenyl inhibits the reaction [[Tretinoin co-treated with Dimethyl Sulfoxide] results in decreased expression of TERT mRNA] (PMID 26330309)
- 3,4,5,3',4'-pentachlorobiphenyl promotes the reaction [[Tretinoin co-treated with Dimethyl Sulfoxide] results in decreased activity of TERT protein] (PMID 26330309)
- Arsenic Trioxide promotes the reaction [Tretinoin results in decreased activity of TERT protein] (PMID 16107885)
- Arsenic Trioxide promotes the reaction [Tretinoin results in decreased expression of TERT mRNA] (PMID 16107885)
- TERT protein results in decreased susceptibility to [Arsenic Trioxide co-treated with Tretinoin] (PMID 16107885)
- [Tretinoin co-treated with Dimethyl Sulfoxide] results in decreased activity of TERT protein (PMID 26330309)
- [Tretinoin co-treated with Dimethyl Sulfoxide] results in decreased expression of TERT mRNA (PMID 26330309)
- [Tretinoin co-treated with Paclitaxel] results in decreased expression of TERT protein (PMID 17701358, 18098270)
- [UAB 30 co-treated with Tretinoin] results in decreased expression of TERT mRNA (PMID 17273765)
- Dexamethasone promotes the reaction [Tretinoin results in decreased expression of TFRC protein] (PMID 7909661)
- [Decitabine co-treated with Tretinoin] results in increased expression of TG mRNA (PMID 19524134)
- TGFB1 protein inhibits the reaction [Tretinoin results in increased expression of TNFSF10 protein] (PMID 16242776)
- [Tretinoin co-treated with Melatonin] results in increased expression of TGFB1 mRNA (PMID 9649124)
- [Tretinoin co-treated with Tamoxifen] results in increased secretion of TGFB1 protein (PMID 17098229)
